Caption: (A) Diagram of dHV shuttle plasmids. The structure of pdHV differs from that of pdHV.68/5′3′ and pdHV.68/3′5′ in that the former construct only codes for eGFP whereas the latter plasmids have, in addition, a FLP-inducible AAV rep68 expression module (see below) inserted in between the Ad packaging signal and the AAV p5IEE in the 5′→3′ (pdHV.68/5′3′) or in the 3′→5′ orientation (pdHV.68/3′5′). Solid box, Ad ITR (hAd5 base pairs 1 through 103); Ψ, Ad packaging signal-containing sequence (hAd5 genome positions 104 through 454); shaded box with broken line, inducible AAV2 rep68 expression unit; shaded circle, p5IEE (AAV2 genome positions 153 through 291); line with subscript “dystrophin”, stuffer DNA derived from human dystrophin cDNA; solid triangle, human growth hormone gene pA signal; open box, eGFP ORF; solid box with broken arrow, hEF1α promoter; shaded oval, AAV ITR (AAV2 nucleotides 1 through 145); open circle, prokaryotic origin of replication. (B) Schematic representation of the rescue process of capsid-modified and rep68-positive dHV particles. Rescue of dHV DNA into hAd5 capsids containing chimeric fibers is initiated by releasing it from the plasmid backbone at the indicated PmeI restriction sites and transfecting the digestion products into the hAd5 E1-complementing PER.tTA.Cre76 cells. These cells are next infected with the E1-deleted helper Ad vector Ad.floxedΨ.F50, which supplies in trans all Ad DNA replication activities and Ad structural proteins (including chimeric fiber proteins) needed for the amplification and packaging of dHV DNA, respectively. Replication- and packaging-competent tail-to-tail dimers are assembled from input monomers due to Ad-dependent DNA replication and AAV ITR-mediated dimerization. The resulting dHV particles display on their surface hAd50 fiber domains and can be amplified by serial propagation in Ad.floxedΨ.F50-infected producer cells prior to purification in CsCl density gradients. The use of a helper Ad vector which has its packaging signal flanked by bacteriophage P1 loxP sites in combination with producer cells expressing the bacteriophage P1 cre gene strongly inhibits the formation of helper Ad particles. (C) Transduction pathway of rep68-positive dHVs. The FLP-inducible rep68 expression unit consists of a direct repeat of two FRT sequences flanking the AAV2 rep68 ORF followed by the herpes simplex virus thymidine kinase gene pA signal and the hGAPDH promoter. Since the transcription-promoting elements of the hGAPDH gene are positioned downstream of the Rep68-coding sequence, the rep68 ORF is not preceded by an active promoter and hence should not get expressed. To suppress rep68 activation by possible cryptic promoter elements located upstream of the rep68 initiation codon, a transcriptional terminator from the murine metallothionine gene was introduced immediately upstream of the 5′ FRT site. The FLP-inducible rep68 expression module is located between the Ad cis-acting elements (i.e., the Ad ITR and the Ad packaging signal [Ψ]) and the AAV p5IEE. Excision and circularization of the FRT-flanked DNA by FLPe will position the hGAPDH promoter in front of the rep68 ORF and lead to the synthesis of Rep68. Finally, Rep68-mediated interactions between the RBEs in the vector DNA (i.e., AAV p5IEE and AAV ITR) and in human chromosome 19 (i.e. AAVS1 locus) will induce targeted chromosomal insertion of dHV DNA.
Paper: Targeted Chromosomal Insertion of Large DNA into the Human Genome by a Fiber-Modified High-Capacity Adenovirus-Based Vector System. Manuel A. F. V. Gonçalves, et al. PLoS One. 2008;3(8):e3084. PMC2518115, F1
Pathway figure: Targeted Chromosomal Insertion of Large DNA into the Human Genome by a Fiber-Modified High-Capacity Adenovirus-Based Vector System
